# Serine/threonine-protein kinase RIO2 (gene RIOK2, UniProt Q9BVS4, HMDBP01133, locus 5q15); also called RIO kinase 2

Organism: Homo sapiens
Type: enzyme
EC: 2.7.11.1
General function: Involved in catalytic activity
Specific function: ATP + a protein = ADP + a phosphoprotein
Domains: RIO1 (PF01163), Rio2_N (PF09202)

## Associated metabolites
Adenosine triphosphate; ADP

## Gene Ontology
Function: protein kinase activity; protein serine/threonine kinase activity; binding; catalytic activity; transferase activity; transferase activity, transferring phosphorus-containing groups; kinase activity; nucleoside binding; purine nucleoside binding; adenyl ribonucleotide binding; atp binding; adenyl nucleotide binding
Process: metabolic process; phosphorus metabolic process; cellular metabolic process; protein amino acid phosphorylation; phosphorylation; phosphate metabolic process

## References
PMID 14702039, PMID 15489334, PMID 18669648, PMID 19690332, PMID 18691976, PMID 19369195, PMID 17081983, PMID 19413330, PMID 18220336, PMID 19007248, PMID 17344846